A KEGG ortholog group

[Diseases]
  Osteosclerotic metaphyseal dysplasia (H02823)

[Functional classification]
  KEGG Orthology (KO) > Brite Hierarchies > Protein families: metabolism > Protein kinases
  Enzymes > 2. Transferases > 2.7  Transferring phosphorus-containing groups > 2.7.11  Protein-serine/threonine kinases > 2.7.11.1  non-specific serine/threonine protein kinase
  Protein kinases > Serine/threonine kinases: TKL group > LRRK family

The ortholog described above: leucine-rich repeat kinase 1
KEGG ortholog K08843
Symbol: LRRK1
EC: 2.7.11.1

[Genes in model organisms]
  Homo sapiens (human): LRRK1
  Mus musculus (house mouse): Lrrk1
  Rattus norvegicus (rat): Lrrk1
  Danio rerio (zebrafish): lrrk1

[References]
  Korr D et al. LRRK1 protein kinase activity is stimulated upon binding of GTP to its Roc domain. Cell Signal 18:910-20 (2006) PMID:16243488
